Aflatoxin B1 (cpd04172) in ModelSEED biochemistry

formula C17H12O6, charge 0, mass 312.0; SMILES COc1cc2c(c3oc(=O)c4c(c13)CCC4=O)[C@@H]1C=CO[C@@H]1O2; InChIKey OQIQSTLJSLGHID-WNWIJWBNSA-N

Synonyms: (6aR,9aS)-4-methoxy-2,3,6a,9a-tetrahydrocyclopenta[c]furo[3',2':4,5]furo[2,3-h]chromene-1,11-dione; 2,3,6aalpha,9aalpha-Tetrahydro-4-methoxycyclopenta(c)furo(3',2':4,5)furo(2,3-h)(1)benzopyran-1,11-dione

KEGG C06800; MetaCyc CPD-4592; ChEBI 2504; BiGG aflatoxin

Formed in:
- 2 NADPH + 2 O2 + 2 H+ + O-Methylsterigmatocystin => H2O + 2 NADP + CO2 + Methanol + Aflatoxin B1 (rxn25625, EC 1.14.13.175)
- 2 O2 + O-Methylsterigmatocystin + 2 Reduced flavin <=> H2O + CO2 + 2 H+ + Methanol + Aflatoxin B1 + 2 Flavin (rxn45353, EC 1.14.14.117)
- 2 O2 + O-Methylsterigmatocystin + 2 reduced [NADPH--hemoprotein reductase] <=> H2O + CO2 + 2 H+ + Methanol + Aflatoxin B1 + 2 oxidized [NADPH--hemoprotein reductase] (rxn50424)
Consumed in:
- NADPH + O2 + H+ + Aflatoxin B1 => H2O + NADP + Aflatoxin Q1 (rxn16241, EC 1.14.14.1)
- NADPH + O2 + H+ + Aflatoxin B1 => H2O + NADP + Aflatoxin M1 (rxn16242, EC 1.14.14.1)
- NADPH + O2 + H+ + Aflatoxin B1 => H2O + NADP + Aflatoxin B1-endo-8,9-epoxide (rxn16244, EC 1.14.14.1)
- NADPH + O2 + H+ + Aflatoxin B1 => H2O + NADP + Aflatoxin B1-exo-8,9-epoxide (rxn16245, EC 1.14.14.1)